(GalNAc)3 (GlcNAc)2
KEGG glycan G03122

[Properties]
- Mass: 1034
- Composition: (GalNAc)3 (GlcNAc)2

[Cross-references]
- CCSD
- GlyTouCan: G60800MK
- JCGGDB: JCGG-STR009970
